# hsa-miR-1200

Organism: Mus musculus
Source: miRTarBase
Content: experimentally tested microRNA to target interactions; genes are those of the organism named

Weak evidence from HITS-CLIP聽, PMID 24038734 (1):
- Tmem127 (transmembrane protein 127)
